4-O-Methylglucuronoarabinoxylan
KEGG glycan G11624
Also called: (GlcA4Me)1 (LAraf)1 (Xyl)4 (*)2

## Properties
- Composition: (GlcA4Me)1 (LAraf)1 (Xyl)4 (*)2

## Classification
- Compounds with biological roles > Carbohydrates > Polysaccharides > Heteropolysaccharides

## Cross-references
- GlyTouCan: G88298AZ
